Tolimidone (USAN)
KEGG drug D06182

Properties
* Formula: C11H10N2O2
* Exact mass: 202.0742
* Mol weight: 202.21

Efficacy
* Anti-ulcerative, Lyn kinase activator

Targets
* LYN

Pathways of the targets
* Chemokine signaling pathway (hsa04062)

Classification
* Target-based classification of drugs > Protein kinases > Non-receptor tyrosine kinases > SRC family > LYN

Cross-references
* CAS: 41964-07-2
* PubChem: 47207840
* LigandBox: D06182
* NIKKAJI: J16.876I
